Tissue-type plasminogen activator (PLAT, UniProt P00750)

Organism: Homo sapiens
EC: 3.4.21.68

Function
Converts the abundant, but inactive, zymogen plasminogen to plasmin by hydrolyzing a single Arg-Val bond in plasminogen. By controlling plasmin-mediated proteolysis, it plays an important role in tissue remodeling and degradation, in cell migration and many other physiopathological events. Play a direct role in facilitating neuronal migration

Reactions catalysed
Plasminogen => Plasmin